Murine myotubues
Organism: Homo sapiens
Source: Vesiclepedia, tissue

Members (326):
1. ACTA1, ACTR1A, ACTR1B, ADAM10, AEBP1, AK1, ALDH3B1, ANGPTL2, ANO6, ANPEP, ANXA1, ANXA11, ANXA2, ANXA3, ANXA4, ANXA5, ANXA7, AP1B1, AP2A2, APOB, ARF1, ARF3, ARF4, ARHGDIA, ARL6IP5, ATP1A1, ATP1A2, ATP1A3, ATP1B1, ATP1B3, ATP2A1, ATP2A2, ATP2B1, BGN, BIN1, BROX, BSG, C1QTNF3, CACNA2D1, CASQ1, CASQ2, CCT2, CCT3, CCT4, CCT5, CCT6A, CCT7, CCT8, CD151, CD44
2. CD47, CD63, CD81, CD82, CD9, CDC42, CDH13, CFL1, CHRNA1, CHRNB1, CHRND, CHRNG, CLIC1, CLTC, COL12A1, COL6A1, COL6A2, COL6A3, CP, CPD, CPNE2, CPNE8, CRYAB, CTNNA1, CTNNB1, CTNND1, CYB5R3, CYFIP1, DAG1, DCLK1, DCN, DDX3X, DDX3Y, DES, DIP2B, DYNC1H1, DYNC1LI1, EDIL3, EEF1A1, EEF1A2, EEF2, EHD1, EHD2, EHD3, EHD4, EIF3A, EIF3F, EIF4A1, ENO1, ENPP1
3. EZR, FAM177A1, FARP1, FASN, FBLN2, FLNA, FLNC, FLOT1, FLOT2, GAPDH, GDI2, GLIPR2, GNA11, GNAI2, GNAI3, GNAO1, GNAS, GNB1, GNB2, GOLGA7, GPC1, GPRC5C, GSN, GSTM1, GSTM2, GSTM3, GSTM4, GSTP1, HEATR5A, HGS, HSP90AA1, HSP90AB1, HSPA2, HSPA5, HSPA8, HSPB1, HSPG2, HTRA1, IFITM3, IGSF8, ITGA3, ITGA5, ITGAV, ITGB1, ITGB5, ITIH2, ITM2B, ITM2C, JUP, KIF5B
4. KRAS, LAMP1, LAMP2, LAPTM4A, LDHA, LGALS1, LGALS3, LGALS3BP, LNPEP, LRP1, MAMDC2, MFGE8, MIF, MRGPRF, MSN, MVP, MXRA8, MYADM, MYH1, MYH2, MYH4, MYH6, MYH7, MYH8, MYH9, MYO1C, MYOF, NAPA, NCAM1, NCSTN, NEDD4, NEDD4L, NES, NID1, NID2, NPTN, OGN, PACSIN2, PACSIN3, PCDHGC3, PDCD6, PDCD6IP, PFKM, PFN1, PGK1, PLD3, PLSCR3, PLTP, PLXNA1, PLXNB2
5. PPIA, PPIC, PPP1CA, PPP1CB, PPP1CC, PRDX2, PSMA2, PSMA3, PSMB2, PSMB5, PSMD12, PSMD2, PTGFRN, RAB10, RAB11A, RAB11B, RAB14, RAB1A, RAB2A, RAB2B, RAB35, RAB5A, RAB5B, RAB5C, RAB6A, RAB7A, RAB8A, RAB8B, RAC1, RACK1, RAP1B, RAP2B, RDX, RHOA, RNF11, RPL5, RPLP0, RPS16, RPS26, RPS27A, RPS3, RPSA, RRAS, RRAS2, RTN2, RTN4, S100A4, SCARB2, SDC4, SERINC1
6. SERINC3, SERINC5, SGCA, SGCD, SLC12A2, SLC12A4, SLC16A1, SLC1A3, SLC1A4, SLC29A1, SLC2A1, SLC38A2, SLC3A2, SLC44A1, SLC44A2, SLC4A7, SLC6A6, SNTB2, SNX18, SORCS2, STAM, STAM2, STOM, STX12, STX7, STX8, SURF4, TCP1, TFRC, TGFBR2, TLN1, TMED10, TMEM38A, TNC, TOLLIP, TOM1, TOM1L2, TPT1, TRIM47, TRIM72, TSG101, TSPAN14, TSPAN15, TSPAN4, TSPAN6, TSPAN7, TSPAN8, TSPAN9, TTN, TUBA1A
7. TUBB2A, TUBB2B, TUBB3, TUBB4B, TUBB6, UBA1, UBA52, UBB, UBC, USP5, VAMP2, VAMP3, VAMP5, VAT1, VCAN, VCL, VCP, VIM, VPS28, VPS35, VPS37B, VPS37C, YWHAE, YWHAG, YWHAQ, YWHAZ